Organism: Bos taurus
Source: CORUM 5.0

Subunits:
- CRX
- NR1D1
- NR2E3
- NRL

Complex: CRX-NR1D1-NR2E3-NRL complex